mangrove triterpenoid biosynthesis

Source: MetaCyc pathway diagram

Processes:
1. (3S)-2,3-epoxy-2,3-dihydrosqualene => β-amyrin
   catalysed by: β-amyrin synthase; bAS1; lupeol/lupan-3β,20-diol synthase; RsM1; δ-amyrin synthase; glutinol synthase; friedelin synthase; α-amyrin synthase / β-amyrin synthase; taraxerol synthase; RsM2; α/β-amyrin synthase; triterpene synthase
2. (3S)-2,3-epoxy-2,3-dihydrosqualene => cycloartenol
   catalysed by: cycloartenol synthase; AsCS1; CAS1
3. (3S)-2,3-epoxy-2,3-dihydrosqualene => lupeol
   catalysed by: RsM2; OSCBPW; triterpene synthase; multifunctional triterpene synthase; lupeol/lupan-3β,20-diol synthase; lupeol synthase; RsM1
4. (3S)-2,3-epoxy-2,3-dihydrosqualene => germanicol
   catalysed by: RsM1
5. (3S)-2,3-epoxy-2,3-dihydrosqualene => α-amyrin
   catalysed by: triterpene synthase; α/β-amyrin synthase; multifunctional triterpene synthase; α-amyrin synthase / β-amyrin synthase; δ-amyrin synthase
6. (3S)-2,3-epoxy-2,3-dihydrosqualene => taraxerol
   catalysed by: taraxerol synthase; glutinol synthase; friedelin synthase; RsM2

Identifier: PWY-6109
